Glutathione metabolism (pathway)

ModelSEED model template for human. Each reaction is followed by the functional roles that bring it into a model.

NADP + 2 GSH <=> NADPH + H+ + Oxidized glutathione (rxn00086; conditional)
  requires: Glutathione reductase (EC 1.8.1.7)
CoA + Oxidized glutathione <=> GSH + CoA-glutathione (rxn00824; conditional)
O2 + 2 GSH => H2O2 + Oxidized glutathione (rxn00090; conditional)
Oxidized glutathione + Protein dithiol <=> 2 GSH + Protein disulfide (rxn06527; conditional)
  requires: protein-disulfide reductase (glutathione) (EC 1.8.4.2)
NADP + Isocitrate <=> NADPH + CO2 + 2-Oxoglutarate (rxn00198; conditional)
  requires: isocitrate dehydrogenase (NADP+) (EC 1.1.1.42)
NADP + D-threo-Isocitric acid => NADPH + CO2 + 2-Oxoglutarate (rxn15022; gapfilling)
NADP + D-erythro-Isocitric acid => NADPH + CO2 + 2-Oxoglutarate (rxn15023; gapfilling)
H2O2 + 2 GSH => 2 H2O + Oxidized glutathione (rxn00205; conditional)
  requires: Glutathione peroxidase (EC 1.11.1.9) OR glutathione peroxidase (EC 1.11.1.9)
2 GSH + Cystine <=> Oxidized glutathione + 2 Cysteine (rxn00822; conditional)
H2O + GSH <=> L-Glutamate + Cys-Gly (rxn00350; conditional)
  requires: Gamma-glutamyltranspeptidase (EC 2.3.2.2)
ATP + L-Glutamate + L-Cysteine => ADP + Phosphate + H+ + gamma-Glutamylcysteine (rxn00646; conditional)
  requires: Glutamate--cysteine ligase (EC 6.3.2.2) OR Glutathione biosynthesis bifunctional protein gshF (EC 6.3.2.2)(EC 6.3.2.3)
ATP + Glycine + gamma-Glutamylcysteine => ADP + Phosphate + GSH + H+ (rxn00351; conditional)
  requires: Glutathione biosynthesis bifunctional protein gshF (EC 6.3.2.2)(EC 6.3.2.3) OR Predicted alternative glutathione synthetase (EC 6.3.2.3) OR Glutathione synthetase (EC 6.3.2.3)
2 GSH + H2S2O3 <=> H+ + Sulfite + Oxidized glutathione + H2S (rxn06060; conditional)
Acetyl-CoA + R-S-Alanine <=> CoA + H+ + Mercapturic acid (rxn06626; conditional)
ATP + GSH + Spermine <=> ADP + Phosphate + H+ + Glutathionylspermine (rxn12042; conditional)
ATP + GSH + Glutathionylspermine <=> ADP + Phosphate + H+ + Bis(glutathionyl)spermine (rxn12043; conditional)
NADP + Bis(glutathionyl)spermine <=> NADPH + H+ + Bis(glutathionyl)spermine disulfide (rxn12046; conditional)
S-Adenosylmethioninamine + Cadaverine <=> H+ + 5-Methylthioadenosine + Aminopropylcadaverine (rxn12049; conditional)
ATP + GSH + Aminopropylcadaverine <=> ADP + Phosphate + H+ + Glutathionylaminopropylcadaverine (rxn12044; conditional)
ATP + GSH + Glutathionylaminopropylcadaverine <=> ADP + Phosphate + H+ + Homotrypanothione (rxn12045; conditional)
H2O + Homotrypanothione <=> GSH + Glutathionylaminopropylcadaverine (rxn12041; conditional)
2 H2O + ATP + 5-Oxoproline => ADP + Phosphate + L-Glutamate + H+ (rxn00186; conditional)
  requires: 5-oxoprolinase (EC 3.5.2.9)
H2O + Cys-Gly <=> Glycine + L-Cysteine (rxn00650; conditional)
  requires: Methionine aminopeptidase (EC 3.4.11.18) OR Cytosol aminopeptidase PepA (EC 3.4.11.1) OR Aminopeptidase YpdF (MP-, MA-, MS-, AP-, NP- specific) OR Membrane alanine aminopeptidase N (EC 3.4.11.2) OR Aminoacyl-histidine dipeptidase (Peptidase D) (EC 3.4.13.3) OR Isoaspartyl aminopeptidase (EC 3.4.19.5) OR Peptidase B (EC 3.4.11.23) OR Asp-X dipeptidase OR PepB aminopeptidase (EC 3.4.11.23)
ATP + GSH + Spermidine => ADP + Phosphate + H+ + Glutathionylspermidine (rxn01403; conditional)
  requires: Glutathionylspermidine synthase (EC 6.3.1.8) / Glutathionylspermidine amidohydrolase (EC 3.5.1.78) OR Glutathionylspermidine synthase (EC 6.3.1.8)
H2O + Glutathionylspermidine <=> GSH + Spermidine (rxn01404; conditional)
  requires: Glutathionylspermidine synthase (EC 6.3.1.8) / Glutathionylspermidine amidohydrolase (EC 3.5.1.78) OR Glutathionylspermidine amidohydrolase (EC 3.5.1.78)
NADP + 2 gamma-Glutamylcysteine <=> NADPH + H+ + Bis-gamma-glutamylcystine (rxn01980; conditional)
gamma-Glutamylcysteine => L-Cysteine + 5-Oxoproline (rxn01981; conditional)
  requires: Gamma-glutamyl cyclotransferase (EC 2.3.2.4)
NADP + TSH <=> NADPH + H+ + TSST (rxn02705; conditional)
H2O + TSST + 2'-Deoxyribonucleoside diphosphate <=> TSH + Ribonucleoside diphosphate (rxn12054; conditional)
H2O + TSH <=> GSH + Glutathionylspermidine (rxn12040; conditional)
ATP + GSH + Glutathionylspermidine <=> ADP + Phosphate + H+ + TSH (rxn02706; conditional)
Dehydroascorbate + TSH <=> L-Ascorbate + H+ + TSST (rxn12048; gapfilling)
GSH + L-Amino acid <=> Cys-Gly + (5-L-Glutamyl)-L-amino acid (rxn05952; conditional)
(5-L-Glutamyl)-L-amino acid <=> 5-Oxoproline + L-Amino acid (rxn06472; conditional)
NADP + Homotrypanothione <=> NADPH + H+ + Homotrypanothione disulfide (rxn12047; conditional)
TSH + ROOH <=> H2O + TSST + ROH (rxn12052; conditional)
  requires: peroxiredoxin (EC 1.11.1.15)